SMAC binds to IAPs
Signed pathway graph from Reactome. Organism: Homo sapiens.
Genes (2): DIABLO, XIAP

- SMAC:XIAP:Caspase-3 is a complex of XIAP:Caspase-3, DIABLO
- SMAC:XIAP:Caspase-7 is a complex of DIABLO, XIAP:Caspase-7
- SMAC:XIAP:Caspase-9 is a complex of XIAP:Caspase-9, DIABLO